EC 1.1.1.339: dTDP-6-deoxy-L-talose 4-dehydrogenase (NAD+) (BRENDA)
Reaction: dTDP-6-deoxy-beta-L-talose + NAD+ = dTDP-4-dehydro-beta-L-rhamnose + NADH + H+
Class: Oxidoreductases > Acting on the CH-OH group of donors > With NAD+ or NADP+ as acceptor
Synonyms: dTDP-6-deoxy-L-lyxo-4-hexulose reductase, tll
MetaCyc pathways: superpathway of dTDP-glucose-derived O-antigen building blocks biosynthesis

Protein:
- NCTC 9710; Aggregatibacter actinomycetemcomitans [Nakano 2000]

Substrates and products:
- dTDP-4-dehydro-6-deoxy-beta-L-mannose + NADH + H+ -> dTDP-6-deoxy-beta-L-talose + NAD+; Aggregatibacter actinomycetemcomitans, Aggregatibacter actinomycetemcomitans NCTC 9710 [Nakano 2000]

Function:
- physiological function (enzyme is part of the pathway leading to the unusual sugar, 6-deoxy-L-talose, which is a conctituent of cell wall components in some bacteria); Aggregatibacter actinomycetemcomitans [Nakano 2000]

Subunits:
- x * 30700, SDS-PAGE; Aggregatibacter actinomycetemcomitans [Nakano 2000]

Molecular weight:
- 30700 Da (x * 30700, SDS-PAGE); Aggregatibacter actinomycetemcomitans [Nakano 2000]

Cloning:
- expression in Escherichia coli; Aggregatibacter actinomycetemcomitans [Nakano 2000]

Names used:
- dTDP-6-deoxy-L-lyxo-4-hexulose reductase; Aggregatibacter actinomycetemcomitans [Nakano 2000]
- tll; Aggregatibacter actinomycetemcomitans [Nakano 2000]

References:
[Nakano 2000] Nakano, Y.; Suzuki, N.; Yoshida, Y.; Nezu, T.; Yamashita, Y.; Koga, T. Thymidine diphosphate-6-deoxy-L-lyxo-4-hexulose reductase synthesizing dTDP-6-deoxy-L-talose from Actinobacillus actinomycetemcomitans (2000), J. Biol. Chem., 275, 6806-6812.